A KEGG ortholog group

Functional classification:
* KEGG Orthology (KO) > Brite Hierarchies > Protein families: genetic information processing > Chromosome and associated proteins
* Chromosome and associated proteins > Eukaryotic type > Histone modification proteins > HDAC complexes > Other HDAC associated proteins

This ortholog is transcriptional regulatory protein PHO23.
KEGG ortholog K26245
Symbol: PHO23

Genes in model organisms:
* Saccharomyces cerevisiae (budding yeast): PHO23
* Schizosaccharomyces pombe (fission yeast): png2

Cross-references:
* GO: 0035064

References:
* Loewith R et al. Pho23 is associated with the Rpd3 histone deacetylase and is required for its normal function in regulation of gene expression and silencing in Saccharomyces  cerevisiae. J Biol Chem 276:24068-74 (2001) doi:10.1074/jbc.M102176200
